NR4A1: innate immunity interactions
Curated in InnateDB. Organism: Homo sapiens.

- GK interacts with NR4A1 (physical association). pull down, epithelial cell, embryonic kidney cell line, PMID 21988832; coimmunoprecipitation, epithelial cell, embryonic kidney cell line, PMID 21988832
- NR4A1 interacts with EGR1 (physical association; NR4A1 dna). chromatin immunoprecipitation assay, lymphocyte, chronic myeloid leukemia cell line, PMID 20690147
- NR4A1 interacts with STAT3 (physical association). coimmunoprecipitation, epithelial cell, embryonic kidney cell line, PMID 21988832; affinity chromatography technology, PMID 21988832